Reaction: (E)-3-(indol-3-yl)acryloyl-CoA (MNXM1100382) + 4 H(+) (MNXM1) + H2O2 (MNXM732620) = 3-Indolepropionyl-CoA (MNXM163669) + O2 (MNXM735438)
Mass and charge balanced.

The same reaction in each source database:
- SABIO-RK: O2 + 3-Indolepropionyl-CoA = H2O2 + Indoleacryloyl-CoA

Names: medium-chain acyl-CoA dehydrogenase
EC numbers: 1.3.8.7 (medium-chain acyl-CoA dehydrogenase)
Source identifiers: SABIO-RK 6724
MetaNetX MNXR132904
